- Klebsiella pneumoniae subsp. pneumoniae (strain ATCC 700721 / MGH 78578): mraY (A6T4N0; by sequence model)
- Klebsiella variicola (strain 342) (Klebsiella pneumoniae): mraY (B5Y1V0; by sequence model)
- Kocuria rhizophila (strain ATCC 9341 / DSM 348 / NBRC 103217 / DC2201): mraY (B2GJQ1; by sequence model)
- Koribacter versatilis (strain Ellin345): mraY (Q1IKG7; by sequence model)
- Kosmotoga olearia (strain ATCC BAA-1733 / DSM 21960 / TBF 19.5.1): mraY (C5CDR2; by sequence model)
- Laribacter hongkongensis (strain HLHK9): mraY (C1D5M0; by sequence model)
- Lawsonia intracellularis (strain PHE/MN1-00): mraY (Q1MPC2; by sequence model)
- Legionella pneumophila (strain Corby): mraY (A5IAV9; by sequence model)
- Legionella pneumophila (strain Lens): mraY (Q5WTI4; by sequence model)
- Legionella pneumophila (strain Paris): mraY (Q5X1S3; by sequence model)
- Legionella pneumophila subsp. pneumophila (strain Philadelphia 1 / ATCC 33152 / DSM 7513): mraY (Q5ZSA2; by sequence model)
- Leifsonia xyli subsp. xyli (strain CTCB07): mraY (Q6AE61; by sequence model)
- Leptospira biflexa serovar Patoc (strain Patoc 1 / ATCC 23582 / Paris): mraY (B0SRS0; by sequence model)
- Leptospira biflexa serovar Patoc (strain Patoc 1 / Ames): mraY (B0S986; by sequence model)
- Leptospira borgpetersenii serovar Hardjo-bovis (strain JB197): mraY (Q04V92; by sequence model)
- Leptospira borgpetersenii serovar Hardjo-bovis (strain L550): mraY (Q04Y84; by sequence model)
- Leptospira interrogans serogroup Icterohaemorrhagiae serovar Lai (strain 56601): mraY (Q8F4J3; by sequence model)
- Leptospira interrogans serogroup Icterohaemorrhagiae serovar copenhageni (strain Fiocruz L1-130): mraY (Q72R82; by sequence model)
- Leptothrix cholodnii (strain ATCC 51168 / LMG 8142 / SP-6) (Leptothrix discophora (strain SP-6)): mraY (B1XYR0; by sequence model)
- Listeria innocua serovar 6a (strain ATCC BAA-680 / CLIP 11262): mraY (Q929Y0; by sequence model)
- Listeria monocytogenes serotype 4b (strain CLIP80459): mraY (C1KWZ0; by sequence model)
- Listeria monocytogenes serotype 4b (strain F2365): mraY (Q71XX6; by sequence model)
- Listeria monocytogenes serovar 1/2a (strain ATCC BAA-679 / EGD-e): mraY (Q8Y5M0; by sequence model)
- Listeria welshimeri serovar 6b (strain ATCC 35897 / DSM 20650 / CCUG 15529 / CIP 8149 / NCTC 11857 / SLCC 5334 / V8): mraY (A0AKD7; by sequence model)
- Magnetococcus marinus (strain ATCC BAA-1437 / JCM 17883 / MC-1): mraY (A0L5N4; by sequence model)
- Mannheimia succiniciproducens (strain KCTC 0769BP / MBEL55E): mraY (Q65RY3; by sequence model)
- Maricaulis maris (strain MCS10) (Caulobacter maris): mraY (Q0AMW4; by sequence model)
- Maridesulfovibrio salexigens (strain ATCC 14822 / DSM 2638 / NCIMB 8403 / VKM B-1763) (Desulfovibrio salexigens): mraY (C6BYG9; by sequence model)
- Marinobacter nauticus (strain ATCC 700491 / DSM 11845 / VT8) (Marinobacter aquaeolei): mraY (A1U3G1; by sequence model)
- Marinomonas sp. (strain MWYL1): mraY (A6VYK1; by sequence model)
- Mesorhizobium japonicum (strain LMG 29417 / CECT 9101 / MAFF 303099) (Mesorhizobium loti (strain MAFF 303099)): mraY (Q98KB0; by sequence model)
- Methanothermobacter thermautotrophicus (strain ATCC 29096 / DSM 1053 / JCM 10044 / NBRC 100330 / Delta H) (Methanobacterium thermoautotrophicum): MTH_735 (O26830; by sequence model)
- Methylacidiphilum infernorum (isolate V4) (Methylokorus infernorum (strain V4)): mraY (B3DVW4; by sequence model)
- Methylibium petroleiphilum (strain ATCC BAA-1232 / LMG 22953 / PM1): mraY (A2SCY2; by sequence model)
- Methylobacillus flagellatus (strain ATCC 51484 / DSM 6875 / VKM B-1610 / KT): mraY (Q1GYZ8; by sequence model)
- Methylobacterium nodulans (strain LMG 21967 / CNCM I-2342 / ORS 2060): mraY (B8IMW7; by sequence model)
- Methylobacterium radiotolerans (strain ATCC 27329 / DSM 1819 / JCM 2831 / NBRC 15690 / NCIMB 10815 / 0-1): mraY (B1LXZ8; by sequence model)
- Methylobacterium sp. (strain 4-46): mraY (B0UFH5; by sequence model)
- Methylocella silvestris (strain DSM 15510 / CIP 108128 / LMG 27833 / NCIMB 13906 / BL2): mraY (B8ETL9; by sequence model)
- Methylococcus capsulatus (strain ATCC 33009 / NCIMB 11132 / Bath): mraY (Q604V4; by sequence model)
- Methylorubrum extorquens (strain CM4 / NCIMB 13688) (Methylobacterium extorquens): mraY (B7KU72; by sequence model)
- Methylorubrum populi (strain ATCC BAA-705 / NCIMB 13946 / BJ001) (Methylobacterium populi): mraY (B1Z8W9; by sequence model)
- Micrococcus luteus (strain ATCC 4698 / DSM 20030 / JCM 1464 / CCM 169 / CCUG 5858 / IAM 1056 / NBRC 3333 / NCIMB 9278 / NCTC 2665 / VKM Ac-2230) (Micrococcus lysodeikticus): mraY (C5CA33; by sequence model)
- Microcystis aeruginosa (strain NIES-843 / IAM M-2473): mraY (B0JFF7; by sequence model)
- Moorella thermoacetica (strain ATCC 39073 / JCM 9320): mraY (Q2RK82; by sequence model)
- Mycobacterium avium (strain 104): mraY (A0QF49; by sequence model)
- Mycobacterium bovis (strain ATCC BAA-935 / AF2122/97): mraY (P64260; by sequence model)
- Mycobacterium bovis (strain BCG / Pasteur 1173P2): mraY (A1KKJ9; by sequence model)
- Mycobacterium bovis (strain BCG / Tokyo 172 / ATCC 35737 / TMC 1019): mraY (C1AQ72; by sequence model)
- Mycobacterium leprae (strain Br4923): mraY (B8ZQP7; by sequence model)
- Mycobacterium leprae (strain TN): mraY (O69555; by sequence model)
- Mycobacterium marinum (strain ATCC BAA-535 / M): mraY (B2HGR9; by sequence model)
- Mycobacterium sp. (strain JLS): mraY (A3Q1M1; by sequence model)
- Mycobacterium sp. (strain KMS): mraY (A1UI57; by sequence model)
- Mycobacterium sp. (strain MCS): mraY (Q1B6W8; by sequence model)
- Mycobacterium tuberculosis (strain ATCC 25177 / H37Ra): mraY (A5U4I3; by sequence model)
- Mycobacterium tuberculosis (strain ATCC 25618 / H37Rv): mraY (P9WMW7; by sequence model)
- Mycobacterium tuberculosis (strain CDC 1551 / Oshkosh): mraY (P9WMW6; by sequence model)
- Mycobacterium ulcerans (strain Agy99): mraY (A0PTJ0; by sequence model)
- Mycobacteroides abscessus (strain ATCC 19977 / DSM 44196 / CCUG 20993 / CIP 104536 / JCM 13569 / NCTC 13031 / TMC 1543 / L948) (Mycobacterium abscessus): mraY (B1MP34; by sequence model)
- Mycolicibacterium gilvum (strain PYR-GCK) (Mycobacterium gilvum (strain PYR-GCK)): mraY (A4TBF2; by sequence model)
- Mycolicibacterium paratuberculosis (strain ATCC BAA-968 / K-10) (Mycobacterium paratuberculosis): mraY (Q73YQ5; by sequence model)
- Mycolicibacterium smegmatis (strain ATCC 700084 / mc(2)155) (Mycobacterium smegmatis): mraY (A0R019; by sequence model)
- Mycolicibacterium vanbaalenii (strain DSM 7251 / JCM 13017 / BCRC 16820 / KCTC 9966 / NRRL B-24157 / PYR-1) (Mycobacterium vanbaalenii): mraY (A1TAX1; by sequence model)
- Myxococcus xanthus (strain DK1622): mraY (Q1D0S7; by sequence model)
- Nautilia profundicola (strain ATCC BAA-1463 / DSM 18972 / AmH): mraY (B9L7V6; by sequence model)
- Neisseria gonorrhoeae (strain ATCC 700825 / FA 1090): mraY (Q5F6L4; by sequence model)
- Neisseria gonorrhoeae (strain NCCP11945): mraY (B4RQC9; by sequence model)
- Neisseria meningitidis serogroup A / serotype 4A (strain DSM 15465 / Z2491): mraY (Q9JSZ3; by sequence model)
- Neisseria meningitidis serogroup B (strain ATCC BAA-335 / MC58): mraY (Q9K0Y6; by sequence model)
- Neisseria meningitidis serogroup C (strain 053442): mraY (A9M2H7; by sequence model)
- Neisseria meningitidis serogroup C / serotype 2a (strain ATCC 700532 / DSM 15464 / FAM18): mraY (A1KVL7; by sequence model)
- Nitratidesulfovibrio vulgaris (strain ATCC 29579 / DSM 644 / CCUG 34227 / NCIMB 8303 / VKM B-1760 / Hildenborough) (Desulfovibrio vulgaris): mraY (Q728U5; by sequence model)
- Nitratidesulfovibrio vulgaris (strain DP4) (Desulfovibrio vulgaris): mraY (A1VBE5; by sequence model)
- Nitratiruptor sp. (strain SB155-2): mraY (A6Q1R7; by sequence model)
- Nitrobacter hamburgensis (strain DSM 10229 / NCIMB 13809 / X14): mraY (Q1QNU6; by sequence model)
- Nitrobacter winogradskyi (strain ATCC 25391 / DSM 10237 / CIP 104748 / NCIMB 11846 / Nb-255): mraY (Q3STT1; by sequence model)
- Nitrosococcus oceani (strain ATCC 19707 / BCRC 17464 / JCM 30415 / NCIMB 11848 / C-107): mraY (Q3J786; by sequence model)
- Nitrosomonas europaea (strain ATCC 19718 / CIP 103999 / KCTC 2705 / NBRC 14298): mraY (Q82VS6; by sequence model)
- Nitrosomonas eutropha (strain DSM 101675 / C91 / Nm57): mraY (Q0AJD8; by sequence model)
- Nitrosospira multiformis (strain ATCC 25196 / NCIMB 11849 / C 71): mraY (Q2Y635; by sequence model)
- Nocardia farcinica (strain IFM 10152): mraY (Q5YYY2; by sequence model)
- Nocardioides sp. (strain ATCC BAA-499 / JS614): mraY (A1SL83; by sequence model)
- Nostoc punctiforme (strain ATCC 29133 / PCC 73102): mraY (B2J5G4; by sequence model)
- Nostoc sp. (strain PCC 7120 / SAG 25.82 / UTEX 2576): mraY (Q8YP83; by sequence model)
- Novosphingobium aromaticivorans (strain ATCC 700278 / DSM 12444 / CCUG 56034 / CIP 105152 / NBRC 16084 / F199): mraY (Q2G998; by sequence model)
- Oceanobacillus iheyensis (strain DSM 14371 / CIP 107618 / JCM 11309 / KCTC 3954 / HTE831): mraY (Q8ER51; by sequence model)
- Oleidesulfovibrio alaskensis (strain ATCC BAA-1058 / DSM 17464 / G20) (Desulfovibrio alaskensis): mraY (Q313Q6; by sequence model)
- Opitutus terrae (strain DSM 11246 / JCM 15787 / PB90-1): mraY (B1ZU32; by sequence model)
- Orientia tsutsugamushi (strain Ikeda) (Rickettsia tsutsugamushi): mraY (B3CVD3; by sequence model)
- Paenarthrobacter aurescens (strain TC1): mraY (A1R5F5; by sequence model)
- Parabacteroides distasonis (strain ATCC 8503 / DSM 20701 / CIP 104284 / JCM 5825 / NCTC 11152): mraY (A6LEU6; by sequence model)
- Paraburkholderia phymatum (strain DSM 17167 / CIP 108236 / LMG 21445 / STM815) (Burkholderia phymatum): mraY (B2JHG3; by sequence model)
- Paraburkholderia phytofirmans (strain DSM 17436 / LMG 22146 / PsJN) (Burkholderia phytofirmans): mraY (B2SYX9; by sequence model)
- Paraburkholderia xenovorans (strain LB400): mraY (Q13TY9; by sequence model)
- Paracidovorax citrulli (strain AAC00-1) (Acidovorax citrulli): mraY (A1TKC8; by sequence model)
- Paracoccus denitrificans (strain Pd 1222): mraY (A1AZK6; by sequence model)
- Paramagnetospirillum magneticum (strain ATCC 700264 / AMB-1) (Magnetospirillum magneticum): mraY (Q2W0H6; by sequence model)
- Parasynechococcus marenigrum (strain WH8102): mraY (Q7U3B6; by sequence model)
- Parvibaculum lavamentivorans (strain DS-1 / DSM 13023 / NCIMB 13966): mraY (A7HVU4; by sequence model)
- Pasteurella multocida (strain Pm70): mraY (P57816; by sequence model)
- Pectobacterium atrosepticum (strain SCRI 1043 / ATCC BAA-672) (Erwinia carotovora subsp. atroseptica): mraY (Q6D0I0; by sequence model)
- Pectobacterium carotovorum subsp. carotovorum (strain PC1): mraY (C6DEU6; by sequence model)
- Pelagibacter ubique (strain HTCC1062): mraY (Q4FPK2; by sequence model)
- Pelobacter propionicus (strain DSM 2379 / NBRC 103807 / OttBd1): mraY (A1AU64; by sequence model)
- Pelodictyon phaeoclathratiforme (strain DSM 5477 / BU-1): mraY (B4SHE7; by sequence model)
- Pelotomaculum thermopropionicum (strain DSM 13744 / JCM 10971 / SI): mraY (A5D148; by sequence model)
- Petrotoga mobilis (strain DSM 10674 / SJ95): mraY (A9BGS8; by sequence model)
- Phenylobacterium zucineum (strain HLK1): mraY (B4RFS3; by sequence model)
- Phocaeicola vulgatus (strain ATCC 8482 / DSM 1447 / JCM 5826 / CCUG 4940 / NBRC 14291 / NCTC 11154) (Bacteroides vulgatus): mraY (A6L074; by sequence model)
- Photobacterium profundum (strain SS9): mraY (Q6LMF3; by sequence model)
- Photorhabdus laumondii subsp. laumondii (strain DSM 15139 / CIP 105565 / TT01) (Photorhabdus luminescens subsp. laumondii): mraY (Q7N144; by sequence model)
- Picosynechococcus sp. (strain ATCC 27264 / PCC 7002 / PR-6) (Agmenellum quadruplicatum): mraY (B1XNS2; by sequence model)
- Polaromonas naphthalenivorans (strain CJ2): mraY (A1VST9; by sequence model)
- Polaromonas sp. (strain JS666 / ATCC BAA-500): mraY (Q12EL8; by sequence model)
- Polynucleobacter asymbioticus (strain DSM 18221 / CIP 109841 / QLW-P1DMWA-1) (Polynucleobacter necessarius subsp. asymbioticus): mraY (A4SV71; by sequence model)
- Polynucleobacter necessarius subsp. necessarius (strain STIR1): mraY (B1XT06; by sequence model)
- Porphyromonas gingivalis (strain ATCC 33277 / DSM 20709 / CIP 103683 / JCM 12257 / NCTC 11834 / 2561): mraY (B2RIE8; by sequence model)
- Porphyromonas gingivalis (strain ATCC BAA-308 / W83): mraY (Q7MWM6; by sequence model)
- Prochlorococcus marinus (strain MIT 9215): mraY (A8G7L4; by sequence model)
- Prochlorococcus marinus (strain MIT 9301): mraY (A3PFJ8; by sequence model)
- Prochlorococcus marinus (strain MIT 9312): mraY (Q317T2; by sequence model)
- Prochlorococcus marinus (strain MIT 9313): mraY (Q7V3S7; by sequence model)
- Prochlorococcus marinus (strain MIT 9515): mraY (A2BZ97; by sequence model)
- Prochlorococcus marinus (strain NATL2A): mraY (Q46I69; by sequence model)
- Prochlorococcus marinus (strain SARG / CCMP1375 / SS120): mraY (Q7V9F5; by sequence model)
- Prochlorococcus marinus subsp. pastoris (strain CCMP1986 / NIES-2087 / MED4): mraY (Q7UZF8; by sequence model)
- Prosthecochloris aestuarii (strain DSM 271 / SK 413): mraY (B4S6R2; by sequence model)
- Proteus mirabilis (strain HI4320): mraY (B4F114; by sequence model)
- Protochlamydia amoebophila (strain UWE25): mraY (Q6MBS3; by sequence model)
- Pseudarthrobacter chlorophenolicus (strain ATCC 700700 / DSM 12829 / CIP 107037 / JCM 12360 / KCTC 9906 / NCIMB 13794 / A6) (Arthrobacter chlorophenolicus): mraY (B8HGW7; by sequence model)
- Pseudoalteromonas atlantica (strain T6c / ATCC BAA-1087): mraY (Q15Q14; by sequence model)
- Pseudoalteromonas translucida (strain TAC 125): mraY (Q3IG01; by sequence model)
- Pseudomonas aeruginosa (strain ATCC 15692 / DSM 22644 / CIP 104116 / JCM 14847 / LMG 12228 / 1C / PRS 101 / PAO1): mraY (Q9HVZ8; by sequence model)
- Pseudomonas aeruginosa (strain LESB58): mraY (B7UZJ3; by sequence model)
- Pseudomonas aeruginosa (strain UCBPP-PA14): mraY (Q02H25; by sequence model)
- Pseudomonas entomophila (strain DSM 28517 / CCUG 61470 / CECT 7985 / L48): mraY (Q1I5B5; by sequence model)
- Pseudomonas fluorescens (strain ATCC BAA-477 / NRRL B-23932 / Pf-5): mraY (Q4K6J0; by sequence model)
- Pseudomonas fluorescens (strain Pf0-1): mraY (Q3K741; by sequence model)
- Pseudomonas fluorescens (strain SBW25): mraY (C3KCS7; by sequence model)
- Pseudomonas paraeruginosa (strain DSM 24068 / PA7) (Pseudomonas aeruginosa (strain PA7)): mraY (A6VB88; by sequence model)
- Pseudomonas putida (strain ATCC 47054 / DSM 6125 / CFBP 8728 / NCIMB 11950 / KT2440): mraY (Q88N79; by sequence model)
- Pseudomonas putida (strain ATCC 700007 / DSM 6899 / JCM 31910 / BCRC 17059 / LMG 24140 / F1): mraY (A5W8Q3; by sequence model)
- Pseudomonas putida (strain GB-1): mraY (B0KFS9; by sequence model)
- Pseudomonas putida (strain W619): mraY (B1J3K9; by sequence model)
- Pseudomonas savastanoi pv. phaseolicola (strain 1448A / Race 6) (Pseudomonas syringae pv. phaseolicola (strain 1448A / Race 6)): mraY (Q48EF5; by sequence model)
- Pseudomonas syringae pv. syringae (strain B728a): mraY (Q4ZNY7; by sequence model)
- Pseudomonas syringae pv. tomato (strain ATCC BAA-871 / DC3000): mraY (Q87WY2; by sequence model)
- Psychrobacter arcticus (strain DSM 17307 / VKM B-2377 / 273-4): mraY (Q4FQ10; by sequence model)
- Psychrobacter cryohalolentis (strain ATCC BAA-1226 / DSM 17306 / VKM B-2378 / K5): mraY (Q1Q851; by sequence model)
- Psychrobacter sp. (strain PRwf-1): mraY (A5WBQ6; by sequence model)
- Psychromonas ingrahamii (strain DSM 17664 / CCUG 51855 / 37): mraY (A1SU16; by sequence model)
- Ralstonia nicotianae (strain ATCC BAA-1114 / GMI1000) (Ralstonia solanacearum): mraY (Q8XVI4; by sequence model)
- Ralstonia pickettii (strain 12J): mraY (B2UCY0; by sequence model)
- Renibacterium salmoninarum (strain ATCC 33209 / DSM 20767 / JCM 11484 / NBRC 15589 / NCIMB 2235): mraY (A9WRE1; by sequence model)
- Rhizobium etli (strain ATCC 51251 / DSM 11541 / JCM 21823 / NBRC 15573 / CFN 42): mraY (Q2K6B8; by sequence model)
- Rhizobium etli (strain CIAT 652): mraY (B3PTW3; by sequence model)
- Rhizobium johnstonii (strain DSM 114642 / LMG 32736 / 3841) (Rhizobium leguminosarum bv. viciae): mraY (Q1ME30; by sequence model)
- Rhizobium leguminosarum bv. trifolii (strain WSM2304): mraY (B5ZWJ7; by sequence model)
- Rhizobium meliloti (strain 1021) (Ensifer meliloti) (Sinorhizobium meliloti): mraY (Q52952; by sequence model)
- Rhizobium rhizogenes (strain K84 / ATCC BAA-868) (Agrobacterium radiobacter): mraY (B9JH54; by sequence model)
- Rhizorhabdus wittichii (strain DSM 6014 / CCUG 31198 / JCM 15750 / NBRC 105917 / EY 4224 / RW1) (Sphingomonas wittichii): mraY (A5VDC9; by sequence model)
- Rhodococcus jostii (strain RHA1): mraY (Q0SHR8; by sequence model)
- Rhodococcus opacus (strain B4): mraY (C1AU58; by sequence model)
- Rhodopseudomonas palustris (strain ATCC BAA-98 / CGA009): mraY (Q6N408; by sequence model)
- Rhodopseudomonas palustris (strain BisA53): mraY (Q07PT6; by sequence model)
- Rhodopseudomonas palustris (strain BisB18): mraY (Q216E1; by sequence model)
- Rhodopseudomonas palustris (strain BisB5): mraY (Q133W8; by sequence model)
- Rhodopseudomonas palustris (strain HaA2): mraY (Q2IYL1; by sequence model)
- Rhodopseudomonas palustris (strain TIE-1): mraY (B3QFN4; by sequence model)
- Rhodospirillum centenum (strain ATCC 51521 / SW): mraY (B6IRG5; by sequence model)
- Rhodospirillum rubrum (strain ATCC 11170 / ATH 1.1.1 / DSM 467 / LMG 4362 / NCIMB 8255 / S1): mraY (Q2RVU1; by sequence model)
- Rickettsia africae (strain ESF-5): mraY (C3PP35; by sequence model)
- Rickettsia akari (strain Hartford): mraY (A8GP69; by sequence model)
- Rickettsia bellii (strain OSU 85-389): mraY (A8GVM4; by sequence model)
- Rickettsia bellii (strain RML369-C): mraY (Q1RI79; by sequence model)
- Rickettsia canadensis (strain McKiel): mraY (A8EY83; by sequence model)
- Rickettsia conorii (strain ATCC VR-613 / Malish 7): mraY (Q92H61; by sequence model)
- Rickettsia felis (strain ATCC VR-1525 / URRWXCal2) (Rickettsia azadi): mraY (Q4UMI7; by sequence model)
- Rickettsia massiliae (strain Mtu5): mraY (A8F278; by sequence model)
- Rickettsia montanensis: mraY (Q9AKP2; by sequence model)
- Rickettsia peacockii (strain Rustic): mraY (C4K1S5; by sequence model)
- Rickettsia prowazekii (strain Madrid E): mraY (Q9ZCW0; by sequence model)
- Rickettsia rickettsii: mraY (Q9AKI9; by sequence model)
- Rickettsia rickettsii (strain Iowa): mraY (B0BYF0; by sequence model)
- Rickettsia rickettsii (strain Sheila Smith): mraY (A8GSX5; by sequence model)
- Rickettsia typhi (strain ATCC VR-144 / Wilmington): mraY (Q9AKD8; by sequence model)
- Rippkaea orientalis (strain PCC 8801 / RF-1) (Cyanothece sp. (strain PCC 8801)): mraY (B7JVF4; by sequence model)
- Rubrobacter xylanophilus (strain DSM 9941 / JCM 11954 / NBRC 16129 / PRD-1): mraY (Q1AVX0; by sequence model)
- Ruegeria pomeroyi (strain ATCC 700808 / DSM 15171 / DSS-3) (Silicibacter pomeroyi): mraY (Q5LU74; by sequence model)
- Ruegeria sp. (strain TM1040) (Silicibacter sp.): mraY (Q1GF14; by sequence model)
- Ruthia magnifica subsp. Calyptogena magnifica: mraY (A1AVY0; by sequence model)
- Saccharophagus degradans (strain 2-40 / ATCC 43961 / DSM 17024): mraY (Q21MH2; by sequence model)
- Saccharopolyspora erythraea (strain ATCC 11635 / DSM 40517 / JCM 4748 / NBRC 13426 / NCIMB 8594 / NRRL 2338): mraY (A4FLW3; by sequence model)
- Salinibacter ruber (strain DSM 13855 / M31): mraY (Q2S531; by sequence model)
- Salinispora arenicola (strain CNS-205): mraY (A8LX83; by sequence model)
- Salinispora tropica (strain ATCC BAA-916 / DSM 44818 / JCM 13857 / NBRC 105044 / CNB-440): mraY (A4X9R8; by sequence model)
- Salmonella agona (strain SL483): mraY (B5F7W1; by sequence model)
- Salmonella arizonae (strain ATCC BAA-731 / CDC346-86 / RSK2980): mraY (A9MQC5; by sequence model)
- Salmonella choleraesuis (strain SC-B67): mraY (Q57TD3; by sequence model)
- Salmonella dublin (strain CT_02021853): mraY (B5FI69; by sequence model)
- Salmonella enteritidis PT4 (strain P125109): mraY (B5R2M1; by sequence model)
- Salmonella gallinarum (strain 287/91 / NCTC 13346): mraY (B5RH61; by sequence model)
- Salmonella heidelberg (strain SL476): mraY (B4TJ84; by sequence model)
- Salmonella newport (strain SL254): mraY (B4SU47; by sequence model)
- Salmonella paratyphi A (strain AKU_12601): mraY (B5BLB9; by sequence model)
- Salmonella paratyphi A (strain ATCC 9150 / SARB42): mraY (Q5PDC3; by sequence model)
- Salmonella paratyphi B (strain ATCC BAA-1250 / SPB7): mraY (A9MZL6; by sequence model)
- Salmonella paratyphi C (strain RKS4594): mraY (C0Q5I3; by sequence model)
- Salmonella schwarzengrund (strain CVM19633): mraY (B4TXH5; by sequence model)
- Salmonella typhi: mraY (Q8Z9H1; by sequence model)
- Salmonella typhimurium (strain LT2 / SGSC1412 / ATCC 700720): mraY (Q8ZRU5; by sequence model)
- Serratia proteamaculans (strain 568): mraY (A8G9S4; by sequence model)
- Shewanella amazonensis (strain ATCC BAA-1098 / SB2B): mraY (A1S2F6; by sequence model)
- Shewanella baltica (strain OS155 / ATCC BAA-1091): mraY (A3CZL8; by sequence model)
- Shewanella baltica (strain OS185): mraY (A6WIC8; by sequence model)
- Shewanella baltica (strain OS195): mraY (A9KY26; by sequence model)
- Shewanella baltica (strain OS223): mraY (B8E695; by sequence model)
- Shewanella denitrificans (strain OS217 / ATCC BAA-1090 / DSM 15013): mraY (Q12SC9; by sequence model)
- Shewanella frigidimarina (strain NCIMB 400): mraY (Q07WI2; by sequence model)
- Shewanella halifaxensis (strain HAW-EB4): mraY (B0TQN4; by sequence model)
- Shewanella loihica (strain ATCC BAA-1088 / PV-4): mraY (A3QIM4; by sequence model)
- Shewanella oneidensis (strain ATCC 700550 / JCM 31522 / CIP 106686 / LMG 19005 / NCIMB 14063 / MR-1): mraY (Q8E9P5; by sequence model)
- Shewanella pealeana (strain ATCC 700345 / ANG-SQ1): mraY (A8H987; by sequence model)
- Shewanella piezotolerans (strain WP3 / JCM 13877): mraY (B8CNK8; by sequence model)
- Shewanella putrefaciens (strain CN-32 / ATCC BAA-453): mraY (A4Y2N3; by sequence model)
- Shewanella sediminis (strain HAW-EB3): mraY (A8FQ97; by sequence model)
- Shewanella sp. (strain ANA-3): mraY (A0L1P5; by sequence model)
- Shewanella sp. (strain MR-4): mraY (Q0HE80; by sequence model)
- Shewanella sp. (strain MR-7): mraY (Q0HZR9; by sequence model)
- Shewanella sp. (strain W3-18-1): mraY (A1REZ3; by sequence model)
- Shewanella violacea (strain JCM 10179 / CIP 106290 / LMG 19151 / DSS12): mraY (Q9F1N3; by sequence model)
- Shewanella woodyi (strain ATCC 51908 / MS32): mraY (B1KKY0; by sequence model)
- Shigella boydii serotype 18 (strain CDC 3083-94 / BS512): mraY (B2U292; by sequence model)
- Shigella boydii serotype 4 (strain Sb227): mraY (Q326E8; by sequence model)
- Shigella dysenteriae serotype 1 (strain Sd197): mraY (Q32K05; by sequence model)
- Shigella flexneri: mraY (P0A6W4; by sequence model)
- Shigella flexneri serotype 5b (strain 8401): mraY (Q0T8B0; by sequence model)
- Shigella sonnei (strain Ss046): mraY (Q3Z5S2; by sequence model)
- Shouchella clausii (strain KSM-K16) (Alkalihalobacillus clausii): mraY (Q5WFG7; by sequence model)
- Sinorhizobium fredii (strain NBRC 101917 / NGR234): mraY (C3MEN2; by sequence model)
- Sinorhizobium medicae (strain WSM419) (Ensifer medicae): mraY (A6UB88; by sequence model)
- Sodalis glossinidius (strain morsitans): mraY (Q2NVV4; by sequence model)
- Solibacter usitatus (strain Ellin6076): mraY (Q01Q45; by sequence model)
- Solidesulfovibrio magneticus (strain ATCC 700980 / DSM 13731 / RS-1) (Desulfovibrio magneticus): mraY (C4XK72; by sequence model)
- Sorangium cellulosum (strain So ce56) (Polyangium cellulosum (strain So ce56)): mraY (A9FI43; by sequence model)
- Sphingopyxis alaskensis (strain DSM 13593 / LMG 18877 / RB2256) (Sphingomonas alaskensis): mraY (Q1GRX6; by sequence model)
- Streptomyces avermitilis (strain ATCC 31267 / DSM 46492 / JCM 5070 / NBRC 14893 / NCIMB 12804 / NRRL 8165 / MA-4680): mraY (Q82AD9; by sequence model)
- Streptomyces coelicolor (strain ATCC BAA-471 / A3(2) / M145): mraY (P56833; by sequence model)
- Streptomyces griseus subsp. griseus (strain JCM 4626 / CBS 651.72 / NBRC 13350 / KCC S-0626 / ISP 5235): mraY (B1W0I7; by sequence model)
- Stutzerimonas stutzeri (strain A1501) (Pseudomonas stutzeri): mraY (A4VIH5; by sequence model)
- Sulfurimonas denitrificans (strain ATCC 33889 / DSM 1251) (Thiomicrospira denitrificans (strain ATCC 33889 / DSM 1251)): mraY (Q30Q39; by sequence model)
- Sulfurovum sp. (strain NBC37-1): mraY (A6QCC3; by sequence model)
- Symbiobacterium thermophilum (strain DSM 24528 / JCM 14929 / IAM 14863 / T): mraY (Q67Q50; by sequence model)
- Synechococcus elongatus (strain ATCC 33912 / PCC 7942 / FACHB-805) (Anacystis nidulans R2): mraY (Q31RY5; by sequence model)
- Synechococcus sp. (strain ATCC 27144 / PCC 6301 / SAUG 1402/1) (Anacystis nidulans): mraY (Q5N2C7; by sequence model)
- Synechococcus sp. (strain CC9311): mraY (Q0I604; by sequence model)
- Synechococcus sp. (strain CC9605): mraY (Q3AG75; by sequence model)
- Synechococcus sp. (strain CC9902): mraY (Q3AVL6; by sequence model)
- Synechococcus sp. (strain JA-2-3B'a(2-13)) (Cyanobacteria bacterium Yellowstone B-Prime): mraY (Q2JMC1; by sequence model)
- Synechococcus sp. (strain JA-3-3Ab) (Cyanobacteria bacterium Yellowstone A-Prime): mraY (Q2JT76; by sequence model)
- Synechococcus sp. (strain RCC307): mraY (A5GX19; by sequence model)
- Synechococcus sp. (strain WH7803): mraY (A5GPT3; by sequence model)
- Synechocystis sp. (strain ATCC 27184 / PCC 6803 / Kazusa): mraY (Q55986; by sequence model)
- Syntrophotalea carbinolica (strain DSM 2380 / NBRC 103641 / GraBd1) (Pelobacter carbinolicus): mraY (Q3A2G3; by sequence model)
- Syntrophus aciditrophicus (strain SB): mraY (Q2LR51; by sequence model)
- Teredinibacter turnerae (strain ATCC 39867 / T7901): mraY (C5BP37; by sequence model)
- Thermoanaerobacter pseudethanolicus (strain ATCC 33223 / 39E) (Clostridium thermohydrosulfuricum): mraY (B0K8K4; by sequence model)
- Thermoanaerobacter sp. (strain X514): mraY (B0K3H3; by sequence model)
- Thermobifida fusca (strain YX): mraY (Q47QX2; by sequence model)
- Thermodesulfovibrio yellowstonii (strain ATCC 51303 / DSM 11347 / YP87): mraY (B5YFT8; by sequence model)
- Thermosynechococcus vestitus (strain NIES-2133 / IAM M-273 / BP-1): mraY (Q8DK95; by sequence model)
- Thermotoga maritima (strain ATCC 43589 / DSM 3109 / JCM 10099 / NBRC 100826 / MSB8): mraY (Q9WY77; by sequence model)
- Thermotoga neapolitana (strain ATCC 49049 / DSM 4359 / NBRC 107923 / NS-E): mraY (B9K6P4; by sequence model)
- Thermotoga petrophila (strain ATCC BAA-488 / DSM 13995 / JCM 10881 / RKU-1): mraY (A5IKI6; by sequence model)
- Thermotoga sp. (strain RQ2): mraY (B1L9R8; by sequence model)
- Thioalkalivibrio sulfidiphilus (strain HL-EbGR7): mraY (B8GMM6; by sequence model)
- Thiobacillus denitrificans (strain ATCC 25259 / T1): mraY (Q3SMH6; by sequence model)
- Tolumonas auensis (strain DSM 9187 / NBRC 110442 / TA 4): mraY (C4LA22; by sequence model)
- Treponema pallidum (strain DSM 117211 / Nichols): mraY (O83365; by sequence model)
- Treponema pallidum subsp. pallidum (strain SS14): mraY (B2S2U2; by sequence model)
- Trichlorobacter lovleyi (strain ATCC BAA-1151 / DSM 17278 / SZ) (Geobacter lovleyi): mraY (B3E3Y5; by sequence model)
- Trichormus variabilis (strain ATCC 29413 / PCC 7937) (Anabaena variabilis): mraY (Q3MDP5; by sequence model)
- Tropheryma whipplei (strain TW08/27) (Whipple's bacillus): mraY (Q83HJ8; by sequence model)
- Tropheryma whipplei (strain Twist) (Whipple's bacillus): mraY (Q83GN4; by sequence model)
- Variovorax paradoxus (strain S110): mraY (C5CNF1; by sequence model)
- Verminephrobacter eiseniae (strain EF01-2): mraY (A1WRK8; by sequence model)
- Vesicomyosocius okutanii subsp. Calyptogena okutanii (strain HA): mraY (A5CXA6; by sequence model)
- Vibrio atlanticus (strain LGP32) (Vibrio splendidus (strain Mel32)): mraY (B7VJ00; by sequence model)
- Vibrio campbellii (strain ATCC BAA-1116): mraY (A7MWL2; by sequence model)
- Vibrio cholerae serotype O1 (strain ATCC 39315 / El Tor Inaba N16961): mraY (Q9KPG4; by sequence model)
- Vibrio cholerae serotype O1 (strain ATCC 39541 / Classical Ogawa 395 / O395): mraY (A5F5N2; by sequence model)
- Vibrio cholerae serotype O1 (strain M66-2): mraY (C3LQU9; by sequence model)
- Vibrio parahaemolyticus serotype O3:K6 (strain RIMD 2210633): mraY (Q87SG7; by sequence model)
- Vibrio vulnificus (strain CMCP6): mraY (Q8DEK7; by sequence model)
- Vibrio vulnificus (strain YJ016): mraY (Q7MNV4; by sequence model)
- Wigglesworthia glossinidia brevipalpis: mraY (Q8D2Z3; by sequence model)
- Wolbachia pipientis wMel: mraY (Q73G61; by sequence model)
- Wolbachia sp. subsp. Brugia malayi (strain TRS): mraY (Q5GRZ3; by sequence model)
- Wolbachia sp. subsp. Drosophila simulans (strain wRi): mraY (C0R4W3; by sequence model)
- Wolinella succinogenes (strain ATCC 29543 / DSM 1740 / CCUG 13145 / JCM 31913 / LMG 7466 / NCTC 11488 / FDC 602W) (Vibrio succinogenes): mraY (Q7M7X0; by sequence model)
- Xanthobacter versatilis: mraY (A7IGE9; by sequence model)
- Xanthomonas campestris pv. campestris (strain 8004): mraY (Q4UQW8; by sequence model)
- Xanthomonas campestris pv. campestris (strain ATCC 33913 / DSM 3586 / NCPPB 528 / LMG 568 / P 25): mraY (Q8PCK2; by sequence model)
- Xanthomonas campestris pv. campestris (strain B100): mraY (B0RVA7; by sequence model)
- Xanthomonas citri pv. citri (strain 306): mraY (Q8PPB0; by sequence model)
- Xanthomonas euvesicatoria pv. vesicatoria (strain 85-10) (Xanthomonas campestris pv. vesicatoria): mraY (Q3BXF4; by sequence model)
- Xanthomonas oryzae pv. oryzae (strain KACC10331 / KXO85): mraY (Q5GW39; by sequence model)
- Xanthomonas oryzae pv. oryzae (strain MAFF 311018): mraY (Q2NZB6; by sequence model)
- Xanthomonas oryzae pv. oryzae (strain PXO99A): mraY (B2SNZ1; by sequence model)
- Xylella fastidiosa (strain 9a5c): mraY (Q9PF83; by sequence model)
- Xylella fastidiosa (strain M12): mraY (B0U4Z9; by sequence model)
- Xylella fastidiosa (strain M23): mraY (B2I9B5; by sequence model)
- Xylella fastidiosa (strain Temecula1 / ATCC 700964): mraY (Q87AF7; by sequence model)
- Yersinia enterocolitica serotype O:8 / biotype 1B (strain NCTC 13174 / 8081): mraY (A1JJJ0; by sequence model)
- Yersinia pestis: mraY (Q8ZIF2; by sequence model)
- Yersinia pestis (strain Pestoides F): mraY (A4TQ86; by sequence model)
- Yersinia pestis bv. Antiqua (strain Angola): mraY (A9R127; by sequence model)
- Yersinia pestis bv. Antiqua (strain Antiqua): mraY (Q1C211; by sequence model)
- Yersinia pestis bv. Antiqua (strain Nepal516): mraY (Q1CMN0; by sequence model)
- Yersinia pseudotuberculosis serotype I (strain IP32953): mraY (Q66EK8; by sequence model)
- Yersinia pseudotuberculosis serotype IB (strain PB1/+): mraY (B2K4E3; by sequence model)
- Yersinia pseudotuberculosis serotype O:1b (strain IP 31758): mraY (A7FM69; by sequence model)
- Yersinia pseudotuberculosis serotype O:3 (strain YPIII): mraY (B1JK84; by sequence model)
- Zymomonas mobilis subsp. mobilis (strain ATCC 31821 / ZM4 / CP4): mraY (P56834; by sequence model)

Literature: PMID:11699883, PMID:23990562, PMID:27088606, PMID:29459785

Enzyme classification: EC 2.7.8.13, phospho-N-acetylmuramoyl-pentapeptide-transferase
Gene Ontology function: GO:0051992 UDP-N-acetylmuramoyl-L-alanyl-D-glutamyl-meso-2,6-diaminopimelyl-D-alanyl-D-alanine:undecaprenyl-phosphate transferase activity
Cross-references: EcoCyc PHOSNACMURPENTATRANS-RXN; MetaCyc PHOSNACMURPENTATRANS-RXN; KEGG R05630
Rhea entry RHEA:28386. (part 2 of 2)
